6-Demethylsterigmatocystin (cpd02314) in ModelSEED biochemistry

formula C17H10O6, charge 0, mass 310.0; SMILES O=c1c2c(O)cccc2oc2c3c(cc(O)c12)O[C@H]1OC=C[C@@H]31; InChIKey RQQOEIJLJPCYJR-BWKAKNAASA-N

Synonyms: (3aR,12cS)-6,8-dihydroxy-3a,12c-dihydro-7H-furo[3',2':4,5]furo[2,3-c]xanthen-7-one; demethylsterigmatocystin

KEGG C03683; MetaCyc 6-DEMETHYLSTERIGMATOCYSTIN; ChEBI 18236

Formed in:
- (4S,8R)-2,20-dihydroxy-7,9,13-trioxapentacyclo[10.9.0.03,10.04,8.015,20]henicosa-1,3(10),5,11,15,17-hexaene-14,19,21-trione => CO2 + 6-Demethylsterigmatocystin (rxn58820)
Consumed in:
- S-Adenosyl-L-methionine + 6-Demethylsterigmatocystin <=> S-Adenosyl-homocysteine + H+ + Sterigmatocystin (rxn02232, EC 2.1.1.109)
- 6-Demethylsterigmatocystin => anthra[2,3-b]furo[3,2-d]furan-5,10-dione, 3a,12a-dihydro-4,6,8-trihydroxy-, (3aS-cis)- (rxn25624)